Organism: Mus musculus
Source: CORUM
Purification: cosedimentation through density gradients; chromatography technologies
Reference: PMID 9013858

Subunits (8):
- Cct2 (chaperonin containing TCP1 subunit 2): T-complex protein 1 subunit beta
- Cct3 (chaperonin containing TCP1 subunit 3): T-complex protein 1 subunit gamma
- Cct4 (chaperonin containing TCP1 subunit 4): T-complex protein 1 subunit delta
- Cct5 (chaperonin containing TCP1 subunit 5): T-complex protein 1 subunit epsilon
- Cct6a (chaperonin containing TCP1 subunit 6A): T-complex protein 1 subunit zeta
- Cct7 (chaperonin containing TCP1 subunit 7): T-complex protein 1 subunit eta
- Cct8 (chaperonin containing TCP1 subunit 8): T-complex protein 1 subunit theta
- Tcp1 (t-complex protein 1): T-complex protein 1 subunit alpha

Complex: CCT complex (chaperonin containing TCP1 complex)
The chaperonins are a family of molecular chaperones involved in protein folding, assembly and transport. The chaperonin-containing TCP-1 (CCT) is abundant in eukaryotic cytosol. The gene product of Cct6b has only been detected in testis, whereas the other Cctz gene, Cctz-1, is expressed in all tissues investigated. Sequence analysis of the TriC subunits was shown in PMID:9013858, PMID:2377466, PMID:7953530 and PMID:7890169.
Synonyms: TRiC
Functions: protein stabilization; protein folding; ATP binding; cytoplasm
